Causal activity model. Organism: Danio rerio.

1. activity of ankle2 [PMID 35940133]
   is causally upstream of or within neural precursor cell proliferation [PMID 35940133]; spermatogenesis [PMID 35940133]
2. activity of vrk1 [PMID 35940133]
   is causally upstream of or within neural precursor cell proliferation [PMID 35940133]; spermatogenesis [PMID 35940133]
3. activity of ankle2 [PMID 35940133]
   is causally upstream of or within neural precursor cell proliferation [PMID 35940133]
4. activity of ankle2 [PMID 35940133]
   is causally upstream of or within spermatogenesis [PMID 35940133]

Gene products: ankle2, vrk1

Model: regulation of neurogenesis, spermatogenesis by ankle2, vrk1 Drer